A lipid-related gene of Mus musculus (LIPID MAPS Proteome Database).

EC Number: 2.4.99.-
Catalytic Activity: CMP-N-acetylneuraminate + beta-D-galactosyl- 1,4-N-acetyl-D-glucosaminyl-glycoprotein = CMP + alpha-N- acetylneuraminyl-2,3-beta-D-galactosyl-1,4-N-acetyl-D- glucosaminyl-glycoprotein.
Function: It may catalyze the formation of the NeuAc-alpha-2,3- Gal-beta-1,3-GalNAc- or NeuAc-alpha-2,3-Gal-beta-1,3-GlcNAc- sequences found in terminal carbohydrate groups of glycoproteins and glycolipids. {ECO:0000250}.
Pathway: Protein modification; protein glycosylation.
Similarity: Belongs to the glycosyltransferase 29 family. {ECO:0000305}.
Subcellular Location: Golgi apparatus, Golgi stack membrane {ECO:0000250}; Single-pass type II membrane protein {ECO:0000250}. Note=Membrane-bound form in trans cisternae of Golgi. {ECO:0000250}.
Reactome pathways: Keratan sulfate biosynthesis; N-Glycan antennae elongation; Pre-NOTCH Processing in Golgi; Termination of O-glycan biosynthesis
GO function: beta-galactoside (CMP) alpha-2,3-sialyltransferase activity (IDA); monosialoganglioside sialyltransferase activity (IEA)
GO process: cognition (IEA); protein glycosylation (IDA); sialylation (IDA)
GO component: extracellular vesicular exosome (IEA); integral component of Golgi membrane (IEA)
Domains: Glycosyl transferase, family 29; Sialyltransferase

The entry described above is St3gal4, ST3 beta-galactoside alpha-2,3-sialyltransferase 4 (Mus musculus).